Pathway figure: Pictorial representation of the Sequential pathways involved in the synthesis of Bergenin from phosphoenolpyruvic acid and erythrose-4-phosphate (related to gallic acid biosynthetic pathway) (Patel et al
Paper: Bergenin, a bioactive flavonoid: advancements in the prospects of anticancer mechanism, pharmacokinetics and nanoformulations. Pratibha Pandey, et al. Front Pharmacol. 2024;15(NA). PMC11743450, F2

Caption: Pictorial representation of the Sequential pathways involved in the synthesis of Bergenin from phosphoenolpyruvic acid and erythrose-4-phosphate (related to gallic acid biosynthetic pathway) (Patel et al., 2012)
